ethyl carbonate
Homo sapiens, Comparative Toxicogenomics Database, MeSH C017858

Effects on cell and tissue processes:
- [Propylene Glycol co-treated with quinoline co-treated with Benzoic Acid co-treated with ethyl carbonate] affects respiratory system process, in Lung (PMID 26459355)
